Organism: Homo sapiens

Ligands in cell-cell communication lists:
LIF (Leukemia inhibitory factor): listed by CellChatDB v2, CellPhoneDB v5, ICELLNET v2; [this receptor] signalling; secreted signaling; KEGG: hsa04060; ligand-receptor; Cytokine: type 1; PMID 9143707
OSM (Oncostatin-M): listed by CellChatDB v2, CellPhoneDB v5, ICELLNET v2; OSM signalling; secreted signaling; KEGG: hsa04060; Signaling by Oncostatin-M precursor; ligand-receptor; Cytokine: type 1; PMID 9143707
CTF1 (Cardiotrophin-1): listed by CellChatDB v2, ICELLNET v2; [this receptor] signalling; secreted signaling; KEGG: hsa04060; Cytokine: type 1; PMID 9143707, 9030543

Receptor: LIFR+IL6ST